Relations of Homo sapiens PPM1F in Comparative Toxicogenomics Database, through Pathway Commons
This database curates links between chemicals and genes. Its gene-to-gene pairs are inferred by rule, often only because both genes are linked to the same chemical, so the cited papers may not show a direct effect.

PPM1F is affected by 17beta-estradiol [PMID 22574217]; Bisphenol B [PMID 34186270]; CGP 52608 [PMID 28238834]; Cuprizon [PMID 34122009]; N(alpha)-methyl-L-tryptophan [PMID 31054353]; acrylamide [PMID 32763439]; aflatoxin B1 [PMID 27153756]; aristolochic acid A [PMID 33212167]; benzatropine [PMID 34122009]; benzo[a]pyrene [PMID 19152381, 22610609, 27901495]; beta-naphthoflavone [PMID 32858204]; bisphenol F [PMID 31601247, 34186270]; bortezomib [PMID 20977926]; caffeine [PMID 35688186]; cisplatin [PMID 27392435]; diazinon [PMID 22964155]; fulvestrant [PMID 31601247]; haloperidol [PMID 34122009]; ivermectin [PMID 32959892]; nickel dichloride [PMID 17312168]; ozone [PMID 35430440]; polychlorobiphenyl [PMID 21334430]; silicon dioxide [PMID 25351596, 25895662]; sodium arsenite [PMID 34032870]; urethane [PMID 28818685].
PPM1F is affected by valproic acid [PMID 29154799].
PPM1F is in a complex with RORA.